iML1515: Alternate Carbon Metabolism (part 1 of 2)
Organism: Escherichia coli str. K-12 substr. MG1655
233 reactions and 231 genes.

- Alpha-D-Ribose 1-phosphate ⇌ Alpha-D-Ribose 5-phosphate in the cytosol. Phosphopentomutase (EC 5.4.2.7, 5.4.2.2), encoded by deoB [b4383]. MetaNetX MNXR103115.
- H2O + Alpha-D-Ribose 5-phosphate → Phosphate + D-Ribose in the cytosol. Ribose 5-phosphate phosphatase, encoded by ybiV [b0822] or yqaB [b2690] or umpH [b0675] or hxpA [b2293] or yidA [b3697]. MetaNetX MNXR103410.
- ATP + D-Ribose → ADP + H+ + Alpha-D-Ribose 5-phosphate in the cytosol. Ribokinase (EC 2.7.1.15), encoded by rbsK [b3752]. MetaNetX MNXR103431.
- D-Ribulose 5-phosphate ⇌ D-Arabinose 5-phosphate in the cytosol. Arabinose-5-phosphate isomerase (EC 5.3.1.13), encoded by kdsD [b3197] or gutQ [b2708]. Rhea 23105, 23107; KEGG R01530; MetaNetX MNXR95132.
- L-Rhamnose ⇌ L-Rhamnulose in the cytosol. L-rhamnose isomerase (EC 5.3.1.14), encoded by rhaA [b3903]. Rhea 23161, 23163; KEGG R02437; MetaNetX MNXR104038.
- ATP + L-Rhamnulose → ADP + H+ + L-Rhamnulose 1-phosphate in the cytosol. Rhamnulokinase (EC 2.7.1.5), encoded by rhaB [b3904]. Rhea 20119, 20117; KEGG R03014; MetaNetX MNXR104039.
- L-Rhamnulose 1-phosphate ⇌ Dihydroxyacetone phosphate + L-Lactaldehyde in the cytosol. Rhamnulose-1-phosphate aldolase (EC 4.1.2.19), encoded by rhaD [b3902]. Rhea 19689, 19691; KEGG R02263; MetaNetX MNXR104043.
- D-Tagatose 1,6-biphosphate ⇌ Dihydroxyacetone phosphate + Glyceraldehyde 3-phosphate in the cytosol. Tagatose-bisphosphate aldolase (EC 4.1.2.40), encoded by (kbaZ [b3132] and kbaY [b3137]) or (gatZ [b2095] and gatY [b2096]). Rhea 22949, 22950; KEGG R01069; MetaNetX MNXR104798.
- Glycerol 3-phosphate + NADP+ ⇌ Dihydroxyacetone phosphate + H+ + NADPH in the cytosol. Glycerol-3-phosphate dehydrogenase (NADP) (EC 1.1.1.94), encoded by gpsA [b3608]. Rhea 11096, 11099; KEGG R00844; MetaNetX MNXR99877.
- L-Fuculose 1-phosphate ⇌ Dihydroxyacetone phosphate + L-Lactaldehyde in the cytosol. L-fuculose 1-phosphate aldolase (EC 4.1.2.17), encoded by ygbL [b2738] or fucA [b2800]. Rhea 12934, 12936; KEGG R02262; MetaNetX MNXR99470.
- Dihydroxyacetone phosphate + H2O → Dihydroxyacetone + Phosphate in the cytosol. Alkaline phosphatase (EC 3.1.3.2, 3.1.3.1), encoded by yqaB [b2690]. Rhea 51731, 51728; KEGG R01010; MetaNetX MNXR95764.
- Dihydroxyacetone + Phosphoenolpyruvate → Dihydroxyacetone phosphate + Pyruvate in the cytosol. Dihydroxyacetone phosphotransferase (EC 2.7.1.121), encoded by dhaK [b1200] and dhaM [b1198] and ptsI [b2416] and ptsH [b2415] and dhaL [b1199]. Rhea 18383, 18382; KEGG R01012; MetaNetX MNXR97364.
- 2-Dehydro-3-deoxy-D-galactonate 6-phosphate ⇌ Glyceraldehyde 3-phosphate + Pyruvate in the cytosol. 2-dehydro-3-deoxy-6-phosphogalactonate aldolase (EC 4.1.2.21, 4.1.2.55), encoded by dgoA [b4477]. Rhea 24464, 24466; KEGG R01064; MetaNetX MNXR97220.
- Glyceraldehyde 3-phosphate + H2O → D-Glyceraldehyde + Phosphate in the cytosol. Glyceraldehyde-3-phosphate phosphatase, encoded by hxpB [b1727].
- D-Glyceraldehyde + H+ + NADH ⇌ Glycerol + NAD+ in the cytosol. Alcohol dehydrogenase (glycerol) (EC 1.1.1.72, 1.1.1.21), encoded by adhP [b1478] or adhE [b1241]. Rhea 30029, 30027; KEGG R01036; MetaNetX MNXR95709.
- ATP + Glycerol → ADP + Glycerol 3-phosphate + H+ in the cytosol. Glycerol kinase (EC 2.7.1.30), encoded by glpK [b3926]. Rhea 21644, 21645; KEGG R00847; MetaNetX MNXR100348.
- Glycerol 3-phosphate + H2O → Glycerol + Phosphate in the cytosol. Glycerol-3-phosphatase (EC 3.1.3.2, 3.1.3.21), encoded by ybiV [b0822] or umpH [b0675]. KEGG R00841; MetaNetX MNXR99894.
- Glycerol + NAD+ → Dihydroxyacetone + H+ + NADH in the cytosol. Glycerol dehydrogenase (EC 1.1.1.6), encoded by gldA [b3945]. Rhea 13770, 13772; KEGG R01034; MetaNetX MNXR100326.
- Methylisocitrate ⇌ Pyruvate + Succinate in the cytosol. Methylisocitrate lyase (EC 4.1.3.30), encoded by prpB [b0331]. Rhea 16812, 16811; KEGG R00409; MetaNetX MNXR101415.
- 2-dehydro-3-deoxy-D-arabinonate ⇌ Glycolaldehyde + Pyruvate in the cytosol. 2-dehydro-3-deoxy-D-arabinonate Aldolase, encoded by yjhH [b4298] or yagE [b0268].
- 2-dehydro-3-deoxy-L-rhamnonate ⇌ L-Lactaldehyde + Pyruvate in the cytosol. 2-keto-3-deoxy-L-rhamnonate aldolase, encoded by yfaU [b2245].
- H+ + L-Lactaldehyde + NADH ⇌ (S)-Propane-1,2-diol + NAD+ in the cytosol. Lacaldehyde reductase (S-propane-1,2-diol forming) (EC 1.1.1.77), encoded by fucO [b2799]. Rhea 15936, 15935; KEGG R02258; MetaNetX MNXR95714.
- H2O + L-Lactaldehyde + NAD+ → 2 H+ + L-Lactate + NADH in the cytosol. Lactaldehyde dehydrogenase (EC 1.2.1.22), encoded by aldA [b1415]. Rhea 14279, 14277; KEGG R01446; MetaNetX MNXR101018.
- H+ + L-Lactaldehyde + NADPH → (S)-Propane-1,2-diol + NADP+ in the cytosol. Lacaldehyde reductase (S-propane-1,2-diol forming), encoded by yahK [b0325].
- Propanoyl-CoA + Succinate → Propionate (n-C3:0) + Succinyl-CoA in the cytosol. Propanoyl-CoA: succinate CoA-transferase (EC 2.8.3.1), encoded by scpC [b2920]. MetaNetX MNXR103103.
- ATP + CoA + Propionate (n-C3:0) → ADP + Phosphate + Propanoyl-CoA in the cytosol. Acetate-CoA ligase (ADP-forming) (EC 6.2.1.13), encoded by acs [b4069] or prpE [b0335]. MetaNetX MNXR95221.
- Phosphate + Propanoyl-CoA → CoA + Propanoyl phosphate in the cytosol. Phosphate acetyltransferase (EC 2.3.1.8, 2.3.1.222), encoded by pta [b2297]. Rhea 28046, 28049; KEGG R00921; MetaNetX MNXR102416.
- ADP + Propanoyl phosphate ⇌ ATP + Propionate (n-C3:0) in the cytosol. Propionate kinase (EC 2.7.2.15), encoded by tdcD [b3115]. MetaNetX MNXR95897.
- H2O + Oxaloacetate + Propanoyl-CoA → 2-Methylcitrate + CoA + H+ in the cytosol. 2-methylcitrate synthase (EC 2.3.3.5), encoded by prpC [b0333]. Rhea 23781, 23780; KEGG R00931; MetaNetX MNXR101417.
- 2-Methylcitrate → Cis-2-Methylaconitate + H2O in the cytosol. 2-methylcitrate dehydratase (EC 4.2.1.79), encoded by prpD [b0334]. Rhea 17725, 17728; KEGG R04424; MetaNetX MNXR101413.
- Cis-2-Methylaconitate + H2O ⇌ Methylisocitrate in the cytosol. 2-methylisocitrate dehydratase (EC 4.2.1.99), encoded by acnB [b0118]. Rhea 17943, 17944; KEGG R04425; MetaNetX MNXR101580.
- NADP+ + Propanoyl-CoA ⇌ H+ + NADPH + Propenoyl-CoA in the cytosol. Propanoyl-CoA:NADP+ 2-oxidoreductase (EC 1.3.1.-, 1.3.1.84), encoded by yhdH [b3253]. Rhea 26456, 26455; KEGG R00919; MetaNetX MNXR102415.
- Succinyl-CoA → (S)-Methylmalonyl-CoA in the cytosol. Methylmalonyl-CoA mutase, encoded by scpA [b2917]. MetaNetX MNXR101660.
- H+ + (S)-Methylmalonyl-CoA → CO2 + Propanoyl-CoA in the cytosol. Methylmalonyl-CoA decarboxylase (EC 4.1.1.9, 4.1.1.41), encoded by scpB [b2919]. Rhea 21398, 21397; KEGG R00923; MetaNetX MNXR101656.
- L-tartrate → H2O + Oxaloacetate in the cytosol. L(+)-tartrate dehydratase (EC 4.2.1.32), encoded by ttdB [b3062] and ttdA [b3061]. Rhea 15413, 15416; KEGG R00339; MetaNetX MNXR104718.
- D-Mannonate → 2-Dehydro-3-deoxy-D-gluconate + H2O in the cytosol. D-mannonate hydrolyase (EC 4.2.1.8), encoded by uxuA [b4322]. Rhea 20098, 20097; KEGG R05606; MetaNetX MNXR138624.
- 2-Dehydro-3-deoxy-D-gluconate + ATP → 2-Dehydro-3-deoxy-D-gluconate 6-phosphate + ADP + H+ in the cytosol. 2-dehydro-3-deoxygluconokinase (EC 2.7.1.45, 2.7.1.178), encoded by kdgK [b3526]. Rhea 14799, 14797; KEGG R01541; MetaNetX MNXR138209.
- D-Altronate → 2-Dehydro-3-deoxy-D-gluconate + H2O in the cytosol. Altronate hydrolase (EC 4.2.1.7), encoded by uxaA [b3091]. Rhea 15959, 15960; KEGG R01540; MetaNetX MNXR138045.
- D-Mannose 1-phosphate ⇌ D-Mannose 6-phosphate in the cytosol. Phosphomannomutase (EC 5.4.2.8), encoded by cpsG [b2048]. Rhea 11141, 11143; KEGG R01818; MetaNetX MNXR101729.
- D-Mannose 6-phosphate ⇌ D-Fructose 6-phosphate in the cytosol. Mannose-6-phosphate isomerase (EC 5.3.1.8), encoded by manA [b1613]. KEGG R01819; MetaNetX MNXR101382.
- NAD+ + D-Sorbitol 6-phosphate ⇌ D-Fructose 6-phosphate + H+ + NADH in the cytosol. Sorbitol-6-phosphate dehydrogenase (EC 1.1.1.140), encoded by srlD [b2705]. Rhea 19840, 19839; KEGG R05607; MetaNetX MNXR104285.
- D-Mannitol 1-phosphate + NAD+ ⇌ D-Fructose 6-phosphate + H+ + NADH in the cytosol. Mannitol-1-phosphate 5-dehydrogenase (EC 1.1.1.17), encoded by mtlD [b3600]. Rhea 19664, 19663; KEGG R02703; MetaNetX MNXR101311.
- D-Fructose 6-phosphate + H2O → D-Fructose + Phosphate in the cytosol. D-fructose 6-phosphate phosphatase, encoded by ybiV [b0822] or yidA [b3697] or yqaB [b2690] or hxpA [b2293] or yigL [b3826]. MetaNetX MNXR99077.
- D-Glucose ⇌ D-Fructose in the cytosol. Xylose isomerase (EC 5.3.1.5), encoded by xylA [b3565]. Rhea 28546, 28547; KEGG R00307; MetaNetX MNXR105254.
- ATP + D-Fructose → ADP + D-Fructose 6-phosphate + H+ in the cytosol. Hexokinase (D-fructose:ATP) (EC 2.7.1.1, 2.7.1.4), encoded by mak [b0394]. KEGG R00867; MetaNetX MNXR100614.
- Allulose 6-phosphate ⇌ D-Fructose 6-phosphate in the cytosol. Allulose 6-phosphate epimerase (EC 5.1.3.-), encoded by alsE [b4085]. KEGG R09031; MetaNetX MNXR95774.
- H2O + D-Mannose 6-phosphate → D-Mannose + Phosphate in the cytosol. Mannose 6-phosphate phosphatase, encoded by ybiV [b0822] or hxpB [b1727] or yidA [b3697] or yigL [b3826]. Rhea 28556, 28557; MetaNetX MNXR101671.
- ATP + D-Mannose → ADP + H+ + D-Mannose 6-phosphate in the cytosol. Hexokinase (D-mannose:ATP) (EC 2.7.1.1, 2.7.1.7), no gene assigned. Rhea 11028, 11030; KEGG R01326; MetaNetX MNXR95795.
- UDPglucose ⇌ UDPgalactose in the cytosol. UDPglucose 4-epimerase (EC 5.1.3.2), encoded by galE [b0759]. Rhea 22170, 22168; KEGG R00291; MetaNetX MNXR143428.
- Alpha-D-Galactose 1-phosphate + UDPglucose ⇌ D-Glucose 1-phosphate + UDPgalactose in the cytosol. UDPglucose--hexose-1-phosphate uridylyltransferase (EC 2.7.7.12), encoded by galT [b0758]. Rhea 13989, 13991; KEGG R00955; MetaNetX MNXR143436.
- D-Glucose 1-phosphate ⇌ D-Glucose 6-phosphate in the cytosol. Phosphoglucomutase (EC 5.4.2.2, 5.4.2.8, 5.4.2.5), encoded by yqaB [b2690] or pgm [b0688] or ycjU [b1317]. KEGG R08639; MetaNetX MNXR102548.
- D-Glucose 6-phosphate + UDPglucose → H+ + Alpha,alpha'-Trehalose 6-phosphate + UDP in the cytosol. Alpha,alpha-trehalose-phosphate synthase (UDP-forming) (EC 2.4.1.15), encoded by otsA [b1896]. Rhea 18890, 18891; KEGG R00836, R06043; MetaNetX MNXR143415.
- H2O + Alpha,alpha'-Trehalose 6-phosphate → D-Glucose 6-phosphate + D-Glucose in the cytosol. Trehalose-6-phosphate hydrolase (EC 3.2.1.93, 3.2.1.122), encoded by treC [b4239]. Rhea 23009, 23010; KEGG R06113, R00837; MetaNetX MNXR104925.
- Fructoselysine Phosphate + H2O ⇌ D-Glucose 6-phosphate + L-Lysine in the cytosol. Fructoselysine phosphate deglycase, encoded by frlB [b3371]. MetaNetX MNXR99653.
- Acetyl-CoA + D-Glucose ⇌ 6-Acetyl-D-glucose + CoA in the cytosol. D-glucose O-acetyltransferase (EC 2.3.1.79), encoded by maa [b0459]. MetaNetX MNXR143129.
- H2O + Alpha,alpha'-Trehalose 6-phosphate → Phosphate + Trehalose in the cytosol. Trehalose-phosphatase (EC 3.1.3.12), encoded by otsB [b1897]. Rhea 23420, 23423; KEGG R02778, R06228; MetaNetX MNXR104926.
- H2O + Trehalose → 2 D-Glucose in the cytosol. Alpha,alpha-trehalase (EC 3.2.1.28), encoded by treF [b3519]. Rhea 20868, 20869; KEGG R00010, R06103; MetaNetX MNXR95163.
- Maltoheptaose + Phosphate ⇌ D-Glucose 1-phosphate + Maltohexaose in the cytosol. Maltodextrin phosphorylase (maltoheptaose) (EC 2.4.1.1), encoded by malP [b3417]. MetaNetX MNXR101634.
- Maltohexaose + Phosphate ⇌ D-Glucose 1-phosphate + Maltopentaose in the cytosol. Maltodextrin phosphorylase (maltohexaose) (EC 2.4.1.1), encoded by malP [b3417]. Rhea 29683, 29684; MetaNetX MNXR101633.
- Maltopentaose + Phosphate ⇌ D-Glucose 1-phosphate + Maltotetraose in the cytosol. Maltodextrin phosphorylase (maltopentaose) (EC 2.4.1.1), encoded by malP [b3417]. Rhea 29650, 29647; MetaNetX MNXR101632.
- H2O + Maltotetraose → D-Glucose + Maltotriose in the cytosol. Maltodextrin glucosidase (maltotetraose), encoded by malZ [b0403]. MetaNetX MNXR101620.
- H2O + Maltotriose → D-Glucose + Maltose in the cytosol. Maltodextrin glucosidase (maltotriose) (EC 3.2.1.20), encoded by malZ [b0403]. MetaNetX MNXR101619.
- Maltose + Maltopentaose → D-Glucose + Maltohexaose in the cytosol. Amylomaltase (maltopentaose) (EC 2.4.1.25), encoded by malQ [b3416]. MetaNetX MNXR95802.
- H2O + Maltohexaose → D-Glucose + Maltopentaose in the cytosol. Maltodextrin glucosidase (maltohexaose) (EC 3.2.1.20), encoded by malZ [b0403]. MetaNetX MNXR101622.
- H2O + Maltopentaose → D-Glucose + Maltotetraose in the cytosol. Maltodextrin glucosidase (maltopentaose) (EC 3.2.1.20, 3.2.1.74), encoded by malZ [b0403]. MetaNetX MNXR101621.
- Maltose + Maltotetraose → D-Glucose + Maltopentaose in the cytosol. Amylomaltase (maltotetraose) (EC 2.4.1.25), encoded by malQ [b3416]. MetaNetX MNXR95801.
- Maltose + Maltohexaose → D-Glucose + Maltoheptaose in the cytosol. Amylomaltase (maltohexaose) (EC 2.4.1.25), encoded by malQ [b3416]. MetaNetX MNXR95803.
- H2O + Maltoheptaose → D-Glucose + Maltohexaose in the cytosol. Maltodextrin glucosidase (maltoheptaose) (EC 3.2.1.20), encoded by malZ [b0403]. MetaNetX MNXR101623.
- Maltose + Maltotriose → D-Glucose + Maltotetraose in the cytosol. Amylomaltase (maltotriose) (EC 2.4.1.25), encoded by malQ [b3416]. MetaNetX MNXR95800.
- Acetyl-CoA + Maltose ⇌ Acetyl-maltose + CoA in the cytosol. Maltose O-acetyltransferase (EC 2.3.1.79), encoded by maa [b0459]. KEGG R01556, R06251; MetaNetX MNXR101351.
- H2O + Lactose → D-Galactose + D-Glucose in the cytosol. B-galactosidase (EC 3.2.1.23, 3.2.1.108), encoded by lacZ [b0344]. Rhea 10077, 10078; KEGG R06114, R01100; MetaNetX MNXR101000.
- ATP + D-Galactose ⇌ ADP + Alpha-D-Galactose 1-phosphate + H+ in the cytosol. Galactokinase (EC 2.7.1.6), encoded by galK [b0757]. Rhea 13556, 13554; KEGG R01092; MetaNetX MNXR99985.
- D-Xylose ⇌ D-Xylulose in the cytosol. Xylose isomerase (EC 5.3.1.5), encoded by xylA [b3565]. Rhea 22818, 22816; KEGG R01432; MetaNetX MNXR105253.
- ATP + D-Xylulose → ADP + H+ + D-Xylulose 5-phosphate in the cytosol. Xylulokinase (EC 2.7.1.17), encoded by araB [b0063] or xylB [b3564]. Rhea 10966, 10965; KEGG R01639; MetaNetX MNXR105255.
- L-Ribulose 5-phosphate ⇌ D-Xylulose 5-phosphate in the cytosol. L-ribulose-phosphate 4-epimerase (EC 5.1.3.4), encoded by araD [b0061] or ulaF [b4198] or sgbE [b3583]. Rhea 22370, 22371; KEGG R05850; MetaNetX MNXR103434.
- Butanal + H2O + NAD+ → Butyrate (n-C4:0) + 2 H+ + NADH in the cytosol. Aldehyde dehydrogenase (butanal, NAD), no gene assigned. MetaNetX MNXR95755.
- Acetyl-CoA + Butyrate (n-C4:0) → Acetate + Butanoyl-CoA in the cytosol. Acetyl-CoA:butyrate-CoA transferase (EC 2.8.3.8), encoded by atoA [b2222] and atoD [b2221]. MetaNetX MNXR96217.
- Trans-Cinnamate + H+ + NADH + O2 → Cis-3-(3-carboxyethenyl)-3,5-cyclohexadiene-1,2-diol + NAD+ in the cytosol. Cinnamate dioxygenase (EC 1.14.12.19), encoded by hcaD [b2542] and hcaE [b2538] and hcaC [b2540] and hcaF [b2539]. Rhea 25060, 25058; KEGG R06783; MetaNetX MNXR96722.
- Cis-3-(3-carboxyethenyl)-3,5-cyclohexadiene-1,2-diol + NAD+ → 2,3-dihydroxicinnamic acid + H+ + NADH in the cytosol. 2,3-dihydroxycinnamate dehydrogenase (EC 1.3.1.87), encoded by hcaB [b2541]. Rhea 25068, 25067; KEGG R06785; MetaNetX MNXR97378.
- 2,3-dihydroxicinnamic acid + O2 → H+ + 2-hydroxy-6-ketononatrienedioate in the cytosol. 2,3-dihydroxycinnamate 1,2-dioxygenase (EC 1.13.11.16), encoded by mhpB [b0348]. KEGG R06788; MetaNetX MNXR97379.
- H2O + 2-hydroxy-6-ketononatrienedioate → Fumarate + H+ + 2-Oxopent-4-enoate in the cytosol. 2-hydroxy-6-ketononotrienedioate hydrolase (EC 3.7.1.14), encoded by mhpC [b0349]. MetaNetX MNXR138519.
- H2O + 2-Oxopent-4-enoate → 4-Hydroxy-2-oxopentanoate in the cytosol. 2-oxopent-4-enoate hydratase (EC 4.2.1.80), encoded by mhpD [b0350]. Rhea 22582, 22581; MetaNetX MNXR126136.
- 4-Hydroxy-2-oxopentanoate → Acetaldehyde + Pyruvate in the cytosol. 4-hydroxy-2-oxopentanoate aldolase (EC 4.1.3.39, 4.1.2.n4), encoded by mhpE [b0352]. KEGG R00750; MetaNetX MNXR100679.
- Acetaldehyde + H2O + NADP+ → Acetate + 2 H+ + NADPH in the cytosol. Aldehyde dehydrogenase (acetaldehyde, NADP) (EC 1.2.1.4, 1.2.1.-, 1.2.1.5), encoded by aldB [b3588] or yqhD [b3011] or yghA [b3003] or ybbO [b0493] or ahr [b4269]. Rhea 25298, 25300; KEGG R00711; MetaNetX MNXR95750.
- Galactitol 1-phosphate + NAD+ ⇌ H+ + NADH + D-Tagatose 6-phosphate in the cytosol. Galactitol-1-phosphate dehydrogenase (EC 1.1.1.251), encoded by gatD [b2091]. KEGG R05571; MetaNetX MNXR100275.
- ATP + D-Tagatose 6-phosphate → ADP + H+ + D-Tagatose 1,6-biphosphate in the cytosol. Phosphofructokinase (EC 2.7.1.11, 2.7.1.144, 2.7.1.56), encoded by pfkA [b3916]. Rhea 12420, 12421; KEGG R03236; MetaNetX MNXR102509.
- D-Mannonate + NAD+ ⇌ D-Fructuronate + H+ + NADH in the cytosol. Mannonate oxidoreductase (EC 1.1.1.57), encoded by uxuB [b4323]. Rhea 15729, 15732; KEGG R02454; MetaNetX MNXR101389.
- D-Glucuronate ⇌ D-Fructuronate in the cytosol. Glucuronate isomerase (D-glucuronate) (EC 5.3.1.12), encoded by uxaC [b3092]. Rhea 13051, 13050; KEGG R01482; MetaNetX MNXR100468.
- D-Altronate + NAD+ ⇌ H+ + NADH + D-Tagaturonate in the cytosol. Tagaturonate reductase (EC 1.1.1.58), encoded by uxaB [b1521]. Rhea 17816, 17814; KEGG R02555; MetaNetX MNXR104710.
- D-Galacturonate ⇌ D-Tagaturonate in the cytosol. Glucuronate isomerase (D-galacturonate) (EC 5.3.1.12), encoded by uxaC [b3092]. KEGG R01983; MetaNetX MNXR100469.
- 2-Phosphoglycolate + H2O → Glycolate + Phosphate in the cytosol. Phosphoglycolate phosphatase (EC 3.1.3.18), encoded by gph [b3385]. Rhea 14369, 14371; KEGG R01334; MetaNetX MNXR102543.
- Glycolate + Ubiquinone-8 → Glyoxylate + Ubiquinol-8 in the cytosol. Glycolate oxidase, encoded by glcD [b2979] and glcE [b4468] and glcF [b4467]. MetaNetX MNXR100339.
- Glycolate + Menaquinone 8 → Glyoxylate + Menaquinol 8 in the cytosol. Glycolate oxidase, encoded by glcD [b2979] and glcE [b4468] and glcF [b4467]. MetaNetX MNXR100340.
- 2-Demethylmenaquinone 8 + Glycolate → 2-Demethylmenaquinol 8 + Glyoxylate in the cytosol. Glycolate oxidase, encoded by glcD [b2979] and glcE [b4468] and glcF [b4467]. MetaNetX MNXR100341.
- 2,5-diketo-D-gluconate + H+ + NADPH → 5-Dehydro-D-gluconate + NADP+ in the cytosol. 2,5-diketo-D-gluconate reductase (NADPH) (EC 1.1.1.215), encoded by ghrB [b3553]. Rhea 27637, 27635; KEGG R08879; MetaNetX MNXR97491.
- 5-Dehydro-D-gluconate + H+ + NADH ⇌ L-Idonate + NAD+ in the cytosol. L-idonate 5-dehydrogenase (EC 1.1.1.264, 1.1.1.366), encoded by idnD [b4267]. Rhea 21175, 21173; KEGG R05683; MetaNetX MNXR100801.
- 5-Dehydro-D-gluconate + H+ + NADPH → L-Idonate + NADP+ in the cytosol. L-indonate 5-dehydrogenase (NADP) (EC 1.1.1.264), encoded by idnD [b4267]. Rhea 21176, 21179; KEGG R05684; MetaNetX MNXR100802.
- 5-Dehydro-D-gluconate + H+ + NADPH → D-Gluconate + NADP+ in the cytosol. 5-dehydro-D-gluconate reductase (EC 1.1.1.69), encoded by idnO [b4266]. Rhea 23937, 23939; KEGG R01740; MetaNetX MNXR95065.
- ATP + D-Gluconate → 6-Phospho-D-gluconate + ADP + H+ in the cytosol. Gluconokinase (EC 2.7.1.12), encoded by gntK [b3437] or idnK [b4268]. Rhea 19434, 19436; KEGG R01737; MetaNetX MNXR100390.
- 6-Phospho-D-gluconate + H2O → D-Gluconate + Phosphate in the cytosol. Phosphogluconate phosphatase, encoded by yieH [b3715] or yqaB [b2690].
- D-Gluconate + NAD+ ⇌ 5-Dehydro-D-gluconate + H+ + NADH in the cytosol. 5-keto-D-gluconate 5-reductase, encoded by kduD [b2842] or idnO [b4266].
- Adenosine + H2O → Adenine + D-Ribose in the cytosol. Adenosine hydrolase (EC 3.2.2.8, 3.2.2.7, 3.2.2.1), encoded by rihC [b0030]. Rhea 18672, 18671; KEGG R01245; MetaNetX MNXR95459.
- ATP + D-Fructose 1-phosphate → ADP + D-Fructose 1,6-bisphosphate + H+ in the cytosol. Fructose-1-phosphate kinase (EC 2.7.1.56), encoded by fruK [b2168]. Rhea 14216, 14213; MetaNetX MNXR99652.
- 2,3-Dioxo-L-gulonate + H+ + NADH → 3-Dehydro-L-gulonate + NAD+ in the cytosol. 2,3 dioxo-L-gulonate reductase (EC 1.1.1.130), encoded by yiaK [b3575]. Rhea 21927, 21925; KEGG R02637; MetaNetX MNXR97688.
- 3-Dehydro-L-gulonate + ATP → 3-keto-L-gulonate-6-phosphate + ADP + H+ in the cytosol. 3-keto-L-gulonate kinase (EC 2.7.1.53), encoded by lyxK [b3580]. Rhea 28222, 28223; KEGG R07127; MetaNetX MNXR94909.
- 3-keto-L-gulonate-6-phosphate + H+ → CO2 + L-Xylulose 5-phosphate in the cytosol. 3-keto-L-gulonate 6-phosphate decarboxylase (EC 4.1.1.85), encoded by ulaD [b4196] or sgbH [b3581]. Rhea 14353, 14356; KEGG R07125; MetaNetX MNXR100935.
- L-Xylulose 5-phosphate → L-Ribulose 5-phosphate in the cytosol. L-xylulose 5-phosphate 3-epimerase (EC 5.-.-.-, 5.1.3.22), encoded by ulaE [b4197] or sgbU [b3582]. Rhea 18498, 18500; KEGG R03244; MetaNetX MNXR105224.
- 2,5-diketo-D-gluconate + H+ + NADPH → 2-Dehydro-L-gulonate + NADP+ in the cytosol. 2,5-diketo-D-gluconate reductase, encoded by dkgA [b3012] or dkgB [b0207]. MetaNetX MNXR97489.
- 2-Dehydro-L-gulonate + H+ + NADH → L-Idonate + NAD+ in the cytosol. 2-dehydro-L-gulonate reductase (NADH), encoded by ghrB [b3553]. MetaNetX MNXR94787.
- 2-Dehydro-L-gulonate + H+ + NADPH → L-Idonate + NADP+ in the cytosol. 2-dehydro-L-gulonate reductase (NADPH), encoded by ghrB [b3553]. MetaNetX MNXR94788.
- 2-Dehydro-L-gulonate + H+ + NADH → D-Gluconate + NAD+ in the cytosol. 2-Dehydro-L-gulonate reductase to gluconate (NADH), encoded by ghrB [b3553]. MetaNetX MNXR94785.
- 2-Dehydro-L-gulonate + H+ + NADPH → D-Gluconate + NADP+ in the cytosol. 2-Dehydro-L-gulonate reductase to gluconate (NADPH), encoded by ghrB [b3553]. MetaNetX MNXR94786.
- L-Arabinose ⇌ L-Ribulose in the cytosol. L-arabinose isomerase (EC 5.3.1.4, 5.3.1.5), encoded by araA [b0062]. MetaNetX MNXR95922.
- ATP + L-Ribulose → ADP + H+ + L-Ribulose 5-phosphate in the cytosol. L-ribulokinase (L-ribulose) (EC 2.7.1.16), encoded by araB [b0063]. Rhea 22075, 22072; KEGG R02439; MetaNetX MNXR103433.
- H2O + Melibiose → D-Galactose + D-Glucose in the cytosol. A-galactosidase (melibiose) (EC 3.2.1.22), encoded by melA [b4119]. MetaNetX MNXR138470.
- L-Fucose ⇌ L-fuculose in the cytosol. L-fucose isomerase (EC 5.3.1.3), encoded by fucI [b2802]. MetaNetX MNXR99468.
- ATP + L-fuculose → ADP + L-Fuculose 1-phosphate + H+ in the cytosol. L-fuculokinase (EC 2.7.1.51), encoded by fucK [b2803]. Rhea 12376, 12378; KEGG R03241; MetaNetX MNXR99469.
- 3-(3-hydroxy-phenyl)propionate + H+ + NADH + O2 → 3-(2,3-Dihydroxyphenyl)propanoate + H2O + NAD+ in the cytosol. 3-(3-hydroxy-phenyl)propionate hydroxylase (EC 1.14.13.127), encoded by mhpA [b0347]. Rhea 24786, 24787; KEGG R06786; MetaNetX MNXR94903.